Methylphenidate
Homo sapiens, Comparative Toxicogenomics Database, MeSH D008774

Methylphenidate results in increased expression of mRNA:
- FOS (PMID 12112414)

Methylphenidate results in increased expression of protein:
- FOS (PMID 12112414)

Methylphenidate results in decreased activity of protein:
- SLC18A2 (PMID 33378168)

Methylphenidate results in decreased expression of protein:
- SLC6A3 (PMID 15059031)

Interactions in context:
- Methylphenidate inhibits the reaction [Chlorodiphenyl (54% Chlorine) results in decreased expression of BDNF protein] (PMID 24394491)
- [staurosporine aglycone binds to and results in decreased activity of NTRK2 protein] inhibits the reaction [Methylphenidate inhibits the reaction [Chlorodiphenyl (54% Chlorine) results in decreased expression of BDNF protein]] (PMID 24394491)
- Aripiprazole inhibits the reaction [CES1 protein results in increased hydrolysis of Methylphenidate] (PMID 20097249)
- CES1 gene mutant form results in decreased metabolism of and results in increased abundance of Methylphenidate (PMID 18485328)
- CES1 protein results in increased hydrolysis of Methylphenidate (PMID 15082749, 20097249, 25445008)
- [CES1 protein results in increased hydrolysis of Methylphenidate] which results in increased chemical synthesis of ritalinic acid (PMID 20097249)
- CES1 protein results in increased metabolism of Methylphenidate (PMID 18485328)
- Fluoxetine inhibits the reaction [CES1 protein results in increased hydrolysis of Methylphenidate] (PMID 20097249)
- Perphenazine inhibits the reaction [CES1 protein results in increased hydrolysis of Methylphenidate] (PMID 20097249)
- Thioridazine inhibits the reaction [CES1 protein results in increased hydrolysis of Methylphenidate] (PMID 20097249)
- DRD4 promoter mutant form affects the susceptibility to Methylphenidate (PMID 17023870)
- [Methylphenidate co-treated with SLC6A3 protein] results in increased expression of FOS protein (PMID 12112414)
- Methylphenidate inhibits the reaction [[Dopamine co-treated with SLC6A3 protein] results in increased expression of FOS mRNA] (PMID 12112414)
- Methylphenidate inhibits the reaction [[Dopamine co-treated with SLC6A3 protein] results in increased expression of FOS protein] (PMID 12112414)
- Methylphenidate inhibits the reaction [SLC6A3 protein mutant form results in increased export of Dopamine] (PMID 18614672)
- Methylphenidate inhibits the reaction [SLC6A3 protein promotes the reaction [Dopamine results in increased activity of TAAR1 protein]] (PMID 17234900)
- Methylphenidate inhibits the reaction [SLC6A3 protein promotes the reaction [Methamphetamine results in increased activity of TAAR1 protein]] (PMID 17234900)
- Methylphenidate inhibits the reaction [SLC6A3 protein promotes the reaction [Octopamine results in increased activity of TAAR1 protein]] (PMID 17234900)
- Methylphenidate inhibits the reaction [SLC6A3 protein promotes the reaction [tryptamine results in increased activity of TAAR1 protein]] (PMID 17234900)
- Methylphenidate inhibits the reaction [SLC6A3 protein promotes the reaction [Tyramine results in increased activity of TAAR1 protein]] (PMID 17234900)
- Methylphenidate inhibits the reaction [SLC6A3 protein results in increased uptake of Dopamine] (PMID 31009648)
- SLC6A3 3' UTR polymorphism affects the susceptibility to Methylphenidate (PMID 19462300)
- SLC6A3 protein polymorphism affects the susceptibility to Methylphenidate (PMID 31009648)
- [SLC6A3 protein polymorphism affects the susceptibility to Methylphenidate] which affects the uptake of Dopamine (PMID 31009648)
- SNAP25 gene polymorphism affects the susceptibility to Methylphenidate (PMID 17023870)

Effects on cell and tissue processes:
- Methylphenidate inhibits the reaction [Chlorodiphenyl (54% Chlorine) affects reactive oxygen species metabolic process], in Cell Line, Tumor (PMID 24394491)
- Methylphenidate results in increased regulation of blood pressure, in Cardiovascular System (PMID 19949319)
- Methylphenidate results in increased regulation of heart rate, in Heart (PMID 19949319)
